Regulator: CRTC2
Type: protein
Organism: Homo sapiens
Identifier: Q53ET0
Protein name: CREB-regulated transcription coactivator 2

Targets:
- CRTC2 up-regulates the activity of CREB1 by binding. PMID 26652733
- CRTC2 up-regulates the activity of NR3C1 by binding. PMID 26652733
- CRTC2 up-regulates the quantity of G6P (protein family) by transcriptional regulation. PMID 26652733
- CRTC2 up-regulates the quantity of G6PC1 by transcriptional regulation. PMID 26652733
- CRTC2 up-regulates the quantity of PCK1 by transcriptional regulation. PMID 26652733
- CRTC2 up-regulates the quantity of TSC22D3 by transcriptional regulation. PMID 26652733